4-O-methylascochlorin
Homo sapiens, Comparative Toxicogenomics Database, MeSH C031515

4-O-methylascochlorin results in increased expression of protein:
- ACTA2, HIF1A, SNAI2, VIM, ZEB2 (PMID 35248696)

4-O-methylascochlorin results in increased cleavage of protein:
- CASP3, PARP1 (PMID 35248696)

4-O-methylascochlorin results in decreased expression of protein:
- CDH1, SQSTM1 (PMID 35248696)

Interactions in context:
- HIF1A protein affects the reaction [4-O-methylascochlorin results in increased cleavage of CASP3 protein] (PMID 35248696)
- dorsomorphin promotes the reaction [4-O-methylascochlorin results in decreased expression of CDH1 protein] (PMID 35248696)
- HIF1A protein affects the reaction [4-O-methylascochlorin results in decreased expression of CDH1 protein] (PMID 35248696)
- HIF1A protein affects the reaction [4-O-methylascochlorin results in increased cleavage of PARP1 protein] (PMID 35248696)
- HIF1A protein affects the reaction [4-O-methylascochlorin results in increased expression of VIM protein] (PMID 35248696)

Effects on cell and tissue processes:
- 4-O-methylascochlorin results in increased cell migration, in MCF-7 Cells (PMID 35248696)
- 4-O-methylascochlorin results in increased cell migration, in Breast, Cell Line, Tumor (PMID 35248696)
- 4-O-methylascochlorin results in decreased cellular metabolic process, in MCF-7 Cells (PMID 35248696)
- 4-O-methylascochlorin results in decreased cellular metabolic process, in Breast, Cell Line, Tumor (PMID 35248696)
- HIF1A protein affects the reaction [4-O-methylascochlorin results in decreased cellular metabolic process], in MCF-7 Cells (PMID 35248696)
- HIF1A protein affects the reaction [4-O-methylascochlorin results in decreased cellular metabolic process], in Breast, Cell Line, Tumor (PMID 35248696)
- 4-O-methylascochlorin results in increased lactate dehydrogenase activity, in MCF-7 Cells, Extracellular Fluid (PMID 35248696)
- 4-O-methylascochlorin results in increased lactate dehydrogenase activity, in Breast, Cell Line, Tumor (PMID 35248696)
- HIF1A protein affects the reaction [4-O-methylascochlorin results in increased lactate dehydrogenase activity], in MCF-7 Cells, Extracellular Fluid (PMID 35248696)
- HIF1A protein affects the reaction [4-O-methylascochlorin results in increased lactate dehydrogenase activity], in Breast, Cell Line, Tumor (PMID 35248696)
- [Acetylcysteine co-treated with 4-O-methylascochlorin] affects reactive oxygen species metabolic process, in MCF-7 Cells (PMID 35248696)
- [Acetylcysteine co-treated with 4-O-methylascochlorin] affects reactive oxygen species metabolic process, in Breast, Cell Line, Tumor (PMID 35248696)
- [[Acetylcysteine co-treated with 4-O-methylascochlorin] affects reactive oxygen species metabolic process] which results in decreased abundance of Reactive Oxygen Species, in MCF-7 Cells (PMID 35248696)
- [[Acetylcysteine co-treated with 4-O-methylascochlorin] affects reactive oxygen species metabolic process] which results in decreased abundance of Reactive Oxygen Species, in Breast, Cell Line, Tumor (PMID 35248696)
